# endoplasmic reticulum-Golgi intermediate compartment protein 3
KEGG ortholog K20367
Symbol: ERGIC3, ERV46

Functional classification
  KEGG Orthology (KO) > Brite Hierarchies > Protein families: genetic information processing > Membrane trafficking
  Membrane trafficking > Endoplasmic reticulum (ER) - Golgi transport > Forward pathways > ER-Golgi intermediate compartment (ERGIC) proteins

Genes in model organisms
  Homo sapiens (human): ERGIC3
  Mus musculus (house mouse): Ergic3
  Drosophila melanogaster (fruit fly): CG7011
  Caenorhabditis elegans (nematode): ergi-3
  Saccharomyces cerevisiae (budding yeast): ERV46
  Arabidopsis thaliana (thale cress): AT1G22200, AT1G36050, AT3G22290
  Rattus norvegicus (rat): Ergic3
  Danio rerio (zebrafish): ergic3
  Schizosaccharomyces pombe (fission yeast): erv46
  Oryza sativa japonica (Japanese rice): 4332678, 4334335, 4336024, 4339163

References
  Wu M et al. Suppression subtractive hybridization identified differentially expressed genes in lung adenocarcinoma: ERGIC3 as a novel lung cancer-related gene. BMC Cancer 13:44 (2013) PMID:23374247
